MNXR133601: arginase

Reaction: urea + compound 0038217 = L-arginine + H2O
Not balanced or not checked.
Compounds:
- urea (MNXM117; chebi:16199), CH4N2O, charge 0, SMILES [H]N([H])C(=O)N([H])[H]
- compound 0038217 (MNXM168065; envipathM:650babc9-9d68-4b73-9332-11972ca26f7b/compound/069aef79-1056-46a8-b628-f9406e2969b2), C5H10NO3, charge -1, SMILES NCCCC(O)C(=O)[O-]
- L-arginine (MNXM739527; chebi:32682), C6H15N4O2, charge 1, SMILES NC(=[NH2+])NCCC[C@H]([NH3+])C(=O)[O-]
- H2O (WATER; mnx:WATER), H2O, charge 0, SMILES [H]O[H]
EC numbers: 3.5.3.1 (arginase)

The same reaction in each source database:
- SABIO-RK 7979: H2O + L-Argininic acid = Urea + L-2-Hydroxy-5-aminovalerate
